A pathway in Mycobacterium tuberculosis.

Interactions (the order is not curated; it follows the arrows of the diagram):
1. Acetyl-CoA leads to Citrate (catalysed by (CITA, CITE))
2. Citrate is converted to Isocitrate (catalysed by ACN)
3. Isocitrate is converted to Glyoxylate (catalysed by (ICL1, ICL2b, ICL2a))
4. Isocitrate is converted to Succinate (catalysed by (ICL1, ICL2b, ICL2a))
5. Glyoxylate leads to Malate (catalysed by MLS (glcB))
6. Malate leads to Oxaloacetate (catalysed by (MQO, MDH))
7. Oxaloacetate is converted to Citrate (catalysed by (CITA, CITE))
8. Succinate is converted to Fumarate (catalysed by (SDHA, SDHB, SDHC, SDHD))
9. Fumarate is converted to Malate (catalysed by FUM)
10. Acetyl-CoA is converted to Malate (catalysed by MLS (glcB))

Genes and proteins (14): glcB, sdhA, citA, citE, icl1, ICL2b, mqo, ICL2a, mdh, acn, fum, sdhB, sdhC, sdhD

Metabolites: Fumarate (Chemspider 4573886), Glyoxylate (Chemspider 2849615), Acetyl-CoA (Chemspider 392413), Malate (Chemspider 140981), Citrate (Chemspider 29081), Oxaloacetate (Chemspider 2509917), Succinate (Chemspider 140973), Isocitrate (Chemspider 4573809)

This is the pathway: Glyoxylate cycle
Mycobacterium tuberculosis pathway, WikiPathways WP2566
Classified as: glyoxylate and dicarboxylate metabolic pathway

The glyoxylate cycle transforms acetyl-CoA derived from the β-oxidation of fatty acids into oxaloacetate, an intermediate of the citric acid cycle

Literature for components:
- MLS (glcB): PMID 13430766, 821851, 3116105, 3075652
References:
- Mu√±oz-El√≠as EJ et al. (2006) Role of the methylcitrate cycle in Mycobacterium tuberculosis metabolism, intracellular growth, and virulence. Mol Microbiol. PMID 16689789
- Mu√±oz-El√≠as EJ et al. (2005) Mycobacterium tuberculosis isocitrate lyases 1 and 2 are jointly required for in vivo growth and virulence. Nat Med. PMID 15895072
- McKinney JD et al. (2000) Persistence of Mycobacterium tuberculosis in macrophages and mice requires the glyoxylate shunt enzyme isocitrate lyase. Nature. PMID 10963599
- Seshadri R et al. (1976) Isociatrate lyase in mycobacteria. Indian J Biochem Biophys. PMID 821851
- Bharadwaj VP et al. (1987) Metabolic studies on mycobacteria. IV. Assay of isocitrate lyase and malate synthase activity in M. leprae. Indian J Lepr. PMID 3116105
- Wheeler PR et al. (1988) Use of carbon sources for lipid biosynthesis in Mycobacterium leprae: a comparison with other pathogenic mycobacteria. J Gen Microbiol. PMID 3075652
- KORNBERG HL et al. (1957) Synthesis of cell constituents from C2-units by a modified tricarboxylic acid cycle. Nature. PMID 13430766